Organism: Mus musculus

Receptors in cell-cell communication lists:
- Fzd2 (Frizzled-2): listed by Yuzwa 2016

Ligand: Sfrp5
Protein name: Secreted frizzled-related protein 5